Pathway figure: Mechanisms underlying the anti-inflammatory effects of oxytocin (OT) on lipopolysaccharide (LPS)-stimulated microglia
Paper: Oxytocin Suppresses Inflammatory Responses Induced by Lipopolysaccharide through Inhibition of the eIF-2α–ATF4 Pathway in Mouse Microglia. Takayuki Inoue, et al. Cells. 2019 Jun;8(6):527. PMC6627458, F8
Automatic matches of the figure's words to Homo sapiens gene names (unchecked): TLR4, ATF6, IL1B, ATF4, CASP1
Automatic matches of the figure's words to Mus musculus gene names (unchecked): Atf6, Eif2a, Atf4, Casp1

Caption: Potential mechanisms underlying the anti-inflammatory effects of oxytocin (OT) on lipopolysaccharide (LPS)-stimulated microglia. LPS binds its receptors, such as Toll-like receptor 4 (TLR4), increases ER stress, and stimulates inflammatory pathways for production of TNF-α, IL-6, and IL-1β in ER stress-dependent and -independent manners. In addition to NF-κB signaling, a branch of the ER stress-related pathways, namely the p-eIF-2α–ATF4 pathway, is also activated, stimulating unidentified transcriptional programs for the production of TNF-α, IL-6, and IL-1β. The p-eIF-2α–ATF4 pathway also upregulates CHOP levels, leading to the production of IL-1β mediated by inflammasome activation. OT binds to the OT receptor (OTR) and reduces PTP1B levels, which could contribute to modulating some cellular responses (red lines). Furthermore, OTR signaling inhibits the p-eIF-2α–ATF4 pathway, thereby suppressing the production of TNF-α, IL-6, and IL-1β (red lines).
